Caption: Simplified metabolic and signal transduction pathway of AsA-GSH cycle in regulating Cr accumulation and tolerance.
Paper: Ascorbate-Glutathione Cycle and Ultrastructural Analyses of Two Kenaf Cultivars (Hibiscus cannabinus L.) under Chromium Stress. Lianmei Niu, et al. Int J Environ Res Public Health. 2018 Jul;15(7):1467. PMC6068517, F5
Pathway figure: Simplified metabolic and signal transduction pathway of AsA-GSH cycle
